MNXR95421: Acetoin dehydrogenase

Reaction: diacetyl (MNXM1467) + H(+) (MNXM1) + NADPH (MNXM738702) = NADP(+) (MNXM5) + (R)-acetoin (MNXM664)
Mass and charge balanced.
Compounds:
- diacetyl (MNXM1467; chebi:16583), C4H6O2, charge 0, SMILES CC(=O)C(C)=O
- H(+) (MNXM1; mnx:PROTON), H, charge 1, SMILES [H+]
- NADPH (MNXM738702; chebi:57783), C21H26N7O17P3, charge -4, SMILES NC(=O)C1=CN([C@@H]2O[C@H](COP(=O)([O-])OP(=O)([O-])OC[C@H]3O[C@@H](N4C=NC5=C4N=CN=C5N)[C@H](OP(=O)([O-])[O-])[C@@H]3O)[C@@H](O)[C@H]2O)C=CC1
- NADP(+) (MNXM5; chebi:58349), C21H25N7O17P3, charge -3, SMILES NC(=O)C1=CC=C[N+]([C@@H]2O[C@H](COP(=O)([O-])OP(=O)([O-])OC[C@H]3O[C@@H](N4C=NC5=C4N=CN=C5N)[C@H](OP(=O)([O-])[O-])[C@@H]3O)[C@@H](O)[C@H]2O)=C1
- (R)-acetoin (MNXM664; chebi:15686), C4H8O2, charge 0, SMILES CC(=O)[C@@H](C)O

The same reaction in each source database:
- BiGG ACTDa (Acetoin dehydrogenase): H+ + Nicotinamide adenine dinucleotide phosphate - reduced + Diacetyl C4H6O2 = Nicotinamide adenine dinucleotide phosphate + R  Acetoin C4H8O2
- KEGG R02856: (R)-Acetoin + NADP+ <=> Diacetyl + NADPH + H+
- ModelSEED rxn39370: NADP + (R)-Acetoin = NADPH + H+ + DTYL
